SPANXN2 (Homo sapiens): relations recorded in Comparative Toxicogenomics Database

SPANXN2 is affected by benzo[a]pyrene [PMID 27901495]; valproic acid [PMID 29154799].